OR52K1 (olfactory receptor, family 52, subfamily K, member 1)
Signalling relations curated in SPIKE. Organism: Homo sapiens.

Member of: Olfactory receptors-F52 (family)